One subsystem of iACB23LX: Novel high-quality model of A. baumannii ATCC 17978 (BioModels MODEL2309120001), a genome-scale metabolic model of Acinetobacter baumannii ATCC 17978: 2 reactions and 2 genes.

reaction | equation | compartment | EC | gene rule | PMID
5-methyltetrahydropteroyltri-L-glutamate:L-selenohomocysteine Se-methyltransferase | Selenohomocysteine + 5 Methyltetrahydropteroyltri L glutamate C25H36N8O12 → Selenomethioni_c + Tetrahydropteroyltri L glutamate C24H34N8O12 | cytosol | - | YP_001083779.1 | -
L-selenocysteine selenide-lyase (L-alanine-forming) | Reduced acceptor; + Selenocysteine → Acceptor; + Selenide + L-Alanine + H+ | cytosol | - | YP_001084433.1 | -

Subsystem: Selenocompound metabolism